Pathway figure: Proposed mechanism
Paper: An EBNA1-YAP signaling axis drives immune escape through CD276 in EBV-associated gastric cancer. Binhao Huang, et al. Cell Death Dis. 2026 Dec;17(1). PMC12847768, F8
Text mining of the figure suggests these Homo sapiens genes: MST1, TEAD4, CD276
Text mining of the figure suggests these Mus musculus genes: Mst1, Tead4, Cd276

Caption: The proposed mechanism illustrates how EBNA1-stimulated YAP signaling facilitates immune escape in EBV-associated gastric cancer (EBVaGC). Activation of YAP signaling by EBNA1 enhances the chromatin occupancy of YAP/TEAD4 complexes at the regulatory regions of the CD276 gene, leading to its transcriptional upregulation. The resultant elevated CD276 expression drives immune evasion within the tumor microenvironment, emphasizing a pivotal pathway in EBVaGC progression. The figure is created with BioRender.com
